NHLRC1 (Homo sapiens): relations recorded in Comparative Toxicogenomics Database
This database curates links between chemicals and genes. Its gene-to-gene pairs are inferred by rule, often only because both genes are linked to the same chemical, so the cited papers may not show a direct effect.

NHLRC1 is affected by (R)-pantothenic acid [PMID 19397697]; CGP 52608 [PMID 28238834]; benzo[a]pyrene [PMID 27901495]; chromium(6+) [PMID 27793765]; cisplatin [PMID 27392435]; mancozeb [PMID 33396126]; urethane [PMID 28818685]; valproic acid [PMID 29154799].
NHLRC1 is in a complex with RORA.